Store-operated Ca2+ entry (SOCE)
Toxicity of Transition Metal Oxide Nanoparticles: Recent Insights from in vitro Studies. Yue-Wern Huang, et al. Materials (Basel). 2010 Oct;3(10):4842-4859. PMC5445783, F4

Store-operated Ca2+ entry (SOCE). Ligand binding to certain G protein coupled receptors leads to activation of phospholipase Cβ. The IP3 thus released increases Ca2+ release from the lumen of the endoplasmic reticulum. Depletion of ER calcium leads to a Stim1 (Ca2+ sensor)—Orai (Ca2+ channel) interaction and the entry of extracellular Ca2+. ZnO nanoparticles inhibit this pathway by blocking the SOCE without affecting proximal receptor signaling events [].

Text mining of the figure suggests these Homo sapiens genes: GNAQ, STIM1, PLCB1, GNA11, PLCB4, PLCB2, PLCB3, GNA14, GNA15
